Organism: Rattus norvegicus
Assembly: Heterodimer

Components:
Bcl2l11 (Bcl-2-like protein 11, UniProt O88498), 1 copy
Bcl2l1 (Bcl-2-like protein 1, UniProt P53563-1), 1 copy

Evidence: biological system reconstruction evidence based on orthology evidence used in manual assertion (ECO:0005544)
References: PMID 14634621, PMID 25618543

Complex: BIM:BCL-XL complex
Complex Portal accession: CPX-2026
Also called: BIM:BCL-XL heterodimer; BIM:BCLXL; BCL-XL:BIM; BCLXL:BIM

BH3 domain-containing BIM interacts with and inhibits anti-apoptotic BCL-XL.

Gene Ontology: positive regulation of apoptotic process (GO:0043065); BIM-BCL-xl complex (GO:0097140)